Ligand: Gbp1
Organism: Drosophila melanogaster

Receptors in cell-cell communication lists:
- mthl10 (Probable G protein-coupled receptor Mth-like 10): listed by FlyPhoneDB, FlyPhoneDB2; other; high rank; annotation